MNXR95142: Acyl-[acyl-carrier-protein] synthetase (n-C16:0)

Reaction: hexadecanoate (MNXM108) + ATP (MNXM3) + acyl carrier protein = diphosphate (MNXM11) + AMP (MNXM728294) + palmitoyl-[acyl-carrier protein] (MNXM728536)
Not balanced or not checked.
Compounds:
- hexadecanoate (MNXM108; chebi:7896), C16H31O2, charge -1, SMILES CCCCCCCCCCCCCCCC(=O)[O-]
- ATP (MNXM3; chebi:30616), C10H12N5O13P3, charge -4, SMILES NC1=NC=NC2=C1N=CN2[C@@H]1O[C@H](COP(=O)([O-])OP(=O)([O-])OP(=O)([O-])[O-])[C@@H](O)[C@H]1O
- acyl carrier protein (named as in the source reaction)
- diphosphate (MNXM11; chebi:33019), HO7P2, charge -3, SMILES [H]OP(=O)([O-])OP(=O)([O-])[O-]
- AMP (MNXM728294; chebi:456215), C10H12N5O7P, charge -2, SMILES NC1=NC=NC2=C1N=CN2[C@@H]1O[C@H](COP(=O)([O-])[O-])[C@@H](O)[C@H]1O
- palmitoyl-[acyl-carrier protein] (MNXM728536; chebi:5697), C16H31OS*, charge 0, SMILES [*]SC(=O)CCCCCCCCCCCCCCC
EC numbers: 6.2.1.20 (long-chain-fatty-acid--[acyl-carrier-protein] ligase)

The same reaction in each source database:
- BiGG AACPS3 (Acyl-[acyl-carrier-protein] synthetase (n-C16:0)): AMP C10H12N5O7P + Palmitoyl-ACP (n-C16:0ACP) + Diphosphate = Acyl carrier protein + ATP C10H12N5O13P3 + Hexadecanoate (n-C16:0)
- BiGG AACPS3_1 (Long-chain-fatty-acid-[acyl-carrier-protein] ligase (16:0)): AMP C10H12N5O7P + H+ + Palmitoyl-ACP (n-C16:0ACP) + Diphosphate = Acyl carrier protein + ATP C10H12N5O13P3 + Hexadecanoate (n-C16:0)
